MNXR130598: 4-alpha-glucanotransferase

Reaction: maltopentaose (MNXM1092277) + D-glucose (MNXM1364061) = alpha-maltotriose (MNXM1104527)
Not balanced or not checked.
Compounds:
- maltopentaose (MNXM1092277; chebi:62006), C30H52O26, charge 0, SMILES O=C[C@H](O)[C@@H](O)[C@H](O[C@H]1O[C@H](CO)[C@@H](O[C@H]2O[C@H](CO)[C@@H](O[C@H]3O[C@H](CO)[C@@H](O[C@H]4O[C@H](CO)[C@@H](O)[C@H](O)[C@H]4O)[C@H](O)[C@H]3O)[C@H](O)[C@H]2O)[C@H](O)[C@H]1O)[C@H](O)CO
- D-glucose (MNXM1364061; chebi:4167), C6H12O6, charge 0, SMILES OC[C@H]1OC(O)[C@H](O)[C@@H](O)[C@@H]1O
- alpha-maltotriose (MNXM1104527; chebi:27931), C18H32O16, charge 0, SMILES OC[C@H]1O[C@H](O[C@H]2[C@H](O)[C@@H](O)[C@@H](O[C@H]3[C@H](O)[C@@H](O)[C@@H](O)O[C@@H]3CO)O[C@@H]2CO)[C@H](O)[C@@H](O)[C@@H]1O
EC numbers: 2.4.1.25 (4-alpha-glucanotransferase)

The same reaction in each source database:
- SABIO-RK 11563: Maltotriose = D-Glucose + Maltopentaose
